Agmatine biosynthesis in Salmonella heidelberg (strain SL476)

Class: Amine and polyamine biosynthesis

Sub-pathway: agmatine from L-arginine
Step 1 of 1: Biosynthetic arginine decarboxylase, gene speA (SeHA_C3325), UniProt B4THH1, EC 4.1.1.19
  L-arginine + H(+) = agmatine + CO2 [RHEA:17641]
  Cofactors: Mg(2+), pyridoxal 5'-phosphate
  Evidence for the pathway: by sequence model
